Reaction class: O1a-O2x:*-O2x:C1y-C1y; O1a-O2x:*-O2x:C1y-C1y
KEGG reaction class RC00671 (atom-type changes at the reaction centre, the different atoms and the matched atoms)

[Substrate-product pairs]
  Prostaglandin H2 / Prostaglandin F2alpha

[Reactions]
  Prostaglandin H2 + NADPH + H+ <=> Prostaglandin F2alpha + NADP+ (R02264)
  Thioredoxin + Prostaglandin H2 <=> Thioredoxin disulfide + Prostaglandin F2alpha (R09506)

[Pathways]
  Arachidonic acid metabolism (rn00590)
  Metabolic pathways (rn01100)

[Orthologs]
  prostamide/prostaglandin F2alpha synthase [EC:1.11.1.20] (K15717)
  9,11-endoperoxide prostaglandin H2 reductase [EC:1.1.1.-] (K23486)
